Protein lipoylation via endogenous pathway in Bacillus thuringiensis subsp. konkukian (strain 97-27)

Class: Protein modification

Sub-pathway: protein N(6)-(lipoyl)lysine from octanoyl-[acyl-carrier-protein]
Member: Lipoyl synthase, gene lipA (BT9727_4682), UniProt Q6HBT4, EC 2.8.1.8
  [[Fe-S] cluster scaffold protein carrying a second [4Fe-4S](2+) cluster] + N(6)-octanoyl-L-lysyl-[protein] + 2 oxidized [2Fe-2S]-[ferredoxin] + 2 S-adenosyl-L-methionine + 4 H(+) = [[Fe-S] cluster scaffold protein] + N(6)-[(R)-dihydrolipoyl]-L-lysyl-[protein] + 4 Fe(3+) + 2 hydrogen sulfide + 2 5'-deoxyadenosine + 2 L-methionine + 2 reduced [2Fe-2S]-[ferredoxin] [RHEA:16585]
  Cofactors: [4Fe-4S] cluster
  Location: Cytoplasm
  Evidence for the pathway: by sequence model
